EC 3.2.1.2: beta-amylase (BRENDA) (part 1 of 6)
Reaction: Hydrolysis of (1->4)-alpha-D-glucosidic linkages in polysaccharides so as to remove successive maltose units from the non-reducing ends of the chains
Class: Hydrolases > Glycosylases > Glycosidases, i.e. enzymes that hydrolyse O- and S-glycosyl compounds
Synonyms: (1-4)-alpha-D-glucan maltohydrolase, 1,4-alpha-D-glucan malto-hydrolase, 1,4-alpha-D-glucan maltohydrolase, amylase, beta-, ARATH, BAM-1, BAM-2, BAM-3, BAM-5, BAM-6, BAM-7, BAM-8, BAM-9, BAM1, BAM3, BAM4, BCB, beta amylase, beta-amylase, beta-amylase 1, beta-amylase I, beta-amylase1, beta-amylase2, beta-amylase8, BMY, Bmy1, Bmy2, Cs-COR018, CT-BMY, glycogenase, More, PF0870, saccharogen amylase, saccharogenamylase, SBA, Sd1, Sd2H, Sd2L, TCMA, TR-BAMY, type I beta-amylase, type II beta-amylase
MetaCyc pathways: glycogen degradation I; starch degradation I; starch degradation II; starch degradation IV
KEGG pathways: Biosynthesis of secondary metabolites; Starch and sucrose metabolism

Protein in Hordeum vulgare: studied in [French 1960, Arai 1983, Hon 1979, Visuri 1972, Yoshigi 1995, Yoshigi 1994, Mikami 1999, Heinz 2005, Zhang 2004b, Yoon 2005, Dahot 2004, Kaplan 2006, Hickman 2009, Mukerjea 2010]; BMY1 (P16098) (var. Franklin: Sd1, var. Schooner: Sd2L) [Ma 2000]; 3 allelic forms: Sd1, Sd2H and Sd2L, amino acid differences between the 3 forms, wild barley subsp. spontaneum NPGS PI29689, var. Haruna Nijo, Adorra and Hiproly [Ma 2001]; cvs. Morex and Steptoe, 2 isozymes beta-amylase1 and beta-amylase2, i.e. Bmy1 and Bmy2 [Clark 2005]; Bmy1 (Q9AVJ8), Q9FUK6 (Bmy1 (Q9AVJ8): fragment; analysis of coding sequence diversity in the Bmy1 gene on chromosome 4H; Q9FUK6: fragment; analysis of coding sequence diversity in the Bmy1 gene on chromosome 4H) [Chiapparino 2006]; variety A 7130 [Monnet 2010]; variety Triumph and abscisic acid-sensitive barley mutant TL43 [Wei 2009]
Reaction and mechanism in Hordeum vulgare: (alpha-D-glucopyranosyl-(1-4))n-alpha-D-glucopyranose + H2O = (alpha-D-glucopyranosyl-(1-4))n-2-alpha-D-glucopyranose + alpha-D-glucopyranosyl-(1-4)-beta-D-glucopyranose (catalytic mechanism) [Heinz 2005]
Natural substrates and products in Hordeum vulgare: germination markedly increases the beta-amylase [French 1960]; starch + H2O -> maltose + ? [Heinz 2005, Wei 2009]; starch + H2O -> beta-maltose [Hickman 2009]
Substrates and products in Hordeum vulgare: starch + H2O -> maltose + ? (soluble) [French 1960, Yoshigi 1995]; amylopectin + H2O -> beta-maltose + ? [Yoshigi 1995, Yoshigi 1994]; amylose + H2O -> beta-maltose (DP = 17) [Yoshigi 1995, Yoshigi 1994]; glycogen + H2O -> beta-maltose (from oyster) [Yoshigi 1995]; maltoheptaose + H2O -> ? [Yoshigi 1995, Yoshigi 1994]; maltohexaose + H2O -> ? [Yoshigi 1995, Yoshigi 1994]; maltopentaose + H2O -> ? [Yoshigi 1995, Yoshigi 1994]; maltotetraose + H2O -> ? [Yoshigi 1995, Yoshigi 1994]; starch + H2O -> maltose + ? (soluble; product: beta-maltose) [Yoshigi 1994]; p-nitrophenylmaltopentaoside + H2O -> ? (catalyzes the release of maltose) [Ma 2000, Ma 2001]; starch + H2O -> ? (from potato, catalyzes the release of maltose from the non-reducing ends of starch, three-dimensional structure of Sd2L) [Ma 2000]; starch + H2O -> ? (catalyzes the release of maltose from soluble starch, three-dimensional structures of Sd2L and V233A mutant of Sd1) [Ma 2001]; starch gelatinization assay, overview [Heinz 2005]; starch + H2O -> maltose + ? (soluble starch, depolymerization, reaction scheme) [Heinz 2005]; starch + H2O -> maltose + ? (waxy from maize) [Yoon 2005]; soluble starch + H2O -> ? [Dahot 2004]; beta-amylase is an exo-enzyme that specifically binds to a double (1-4-alpha-D-glucopyranosyl-1-4-alpha-D-glucopyranosyl-) unit from the non-reducing ends of polymaltosidic polysaccharides, and sequentially cleaves glucose disaccharidic units until it encounters any structural variation, producing maltose as sole hydrolysis product [Monnet 2010]; starch + H2O -> maltose + ? [Monnet 2010, Mukerjea 2010]; amylose + H2O -> beta-maltose [Mukerjea 2010]
Activators (+) in Hordeum vulgare: polyethylene glycol 1000 (1500 Da PEG, increases the enzyme activity by 60% at 0.02% w/v) [Yoon 2005]; polyethylene glycol 1500 (1500 Da PEG, increases the enzyme activity by 77% at 0.02% w/v) [Yoon 2005]; polyethylene glycol 2000 (1500 Da PEG, increases the enzyme activity by 58% at 0.02% w/v) [Yoon 2005]; polyethylene glycol 400 (1500 Da PEG, increases the enzyme activity by 7% at 0.02% w/v) [Yoon 2005]; polyethylene glycol 4600 (1500 Da PEG, increases the enzyme activity by 74% at 0.02% w/v) [Yoon 2005]; polyethylene glycol 600 (1500 Da PEG, increases the enzyme activity by 19% at 0.02% w/v) [Yoon 2005]; polyethylene glycol 8000 (1500 Da PEG, increases the enzyme activity by 68% at 0.02% w/v) [Yoon 2005]; polyvinyl alcohol (10 kDa: increases the enzyme activity by 36% at 0.02% w/v, 50 kDa: increases the enzyme activity by 21% at 0.02% w/v) [Yoon 2005]; Triton X-100 (increases the enzyme activity by 55% at 0.02% w/v) [Yoon 2005]
Inhibitors (-) in Hordeum vulgare: Ag+ [French 1960]; Cu2+ [French 1960]; Hg2+ [French 1960]; PCMB [French 1960]; beta-amylase-inhibitor (several strains of Streptomyces produce a beta-amylase inhibitor when grown on a medium containing starch and deoxynojirimycin) [Arai 1983]; PCMB (restored by mercaptoethanol or dithiothreitol) [Visuri 1972]; Ag+ (1 mM, almost complete inhibition of mutant enzyme M185L/S295A/I297V/S350P/S351P/Q352D/A376S) [Yoshigi 1995]; Cd2+ (1 mM, almost complete inhibition of barley enzyme and recombinant enzyme, less inhibitory towards mutant enzyme M185L/S295A/I297V/S350P/S351P/Q352D/A376S) [Yoshigi 1995]; Cu2+ (1 mM, almost complete inhibition of mutant enzyme M185L/S295A/I297V/S350P/S351P/Q352D/A376S) [Yoshigi 1995]; Hg2+ (1 mM, almost complete inhibition of mutant enzyme M185L/S295A/I297V/S350P/S351P/Q352D/A376S) [Yoshigi 1995]; PCMB (0.1 mM, complete inhibition of mutant enzyme M185L/S295A/I297V/S350P/S351P/Q352D/A376S) [Yoshigi 1995]; Zn2+ (1 mM, almost complete inhibition of barley enzyme and recombinant enzyme, less inhibitory towards mutant enzyme M185L/S295A/I297V/S350P/S351P/Q352D/A376S) [Yoshigi 1995]; Ag+ (1 mM, almost complete inhibition of recombinant enzyme) [Yoshigi 1994]; Cd2+ (1 mM, almost complete inhibition of recombinant enzyme) [Yoshigi 1994]; Cu2+ (1 mM, almost complete inhibition of recombinant enzyme) [Yoshigi 1994]; Hg2+ (1 mM, almost complete inhibition of recombinant enzyme) [Yoshigi 1994]; PCMB (0.1 mM, complete inhibition of recombinant enzyme) [Yoshigi 1994]; Zn2+ (1 mM, almost complete inhibition of recombinant enzyme) [Yoshigi 1994]; Ca2+ (binds at the active site) [Dahot 2004]; Mg2+ (binds at the active site) [Dahot 2004]; Zn2+ (binds at the active site) [Dahot 2004]
Ki in Hordeum vulgare: inhibition kinetics [Dahot 2004]; 13.1-13.4 mM for Ca2+ (pH 4.8, 27°C) [Dahot 2004]; 17.5-17.7 mM for Zn2+ (pH 4.8, 27°C) [Dahot 2004]; 18.6 mM for Mg2+ (pH 4.8, 27°C) [Dahot 2004]
KM in Hordeum vulgare: 0.491 mM for amylose (DP = 17, mutant enzyme M185L/S295A/I297V/S350P/S351P/Q352D/A376S) [Yoshigi 1995]; 1.83 mM for maltoheptaose (mutant enzyme M185L/S295A/I297V/S350P/S351P/Q352D/A376S) [Yoshigi 1995]; 2 mM for maltohexaose (mutant enzyme M185L/S295A/I297V/S350P/S351P/Q352D/A376S) [Yoshigi 1995]; 2.83 mM for maltopentaose (mutant enzyme M185L/S295A/I297V/S350P/S351P/Q352D/A376S) [Yoshigi 1995]; 4.17 mM for maltotetraose (mutant enzyme M185L/S295A/I297V/S350P/S351P/Q352D/A376S) [Yoshigi 1995]; beta-amylase from germinated barley has a higher substrate binding affinity for starch than enzyme from mature grain, removal of the four C-terminal glycine-rich repeats enhances the substrate binding affinity, kinetic parameters for several deletion mutants [Ma 2000]; the 3 allelic forms of beta-amylase Sd1, Sd2H and Sd2L exhibit different kinetic properties, an R115C mutation is responsible for this difference [Ma 2001]; 0.00317 mM for starch (pH 5, 40°C, soluble starch, V233A mutant of Sd1) [Ma 2001]; 0.0033 mM for starch (pH 5, 40°C, soluble starch, wild-type Sd1) [Ma 2001]; 0.0036 mM for starch (pH 5, 40°C, soluble starch, R115C mutant of Sd2L) [Ma 2001]; 0.00825 mM for starch (pH 5, 40°C, soluble starch, V233A mutant of Sd2L) [Ma 2001]; 0.0083 mM for starch (pH 5, 40°C, soluble starch, wild-type Sd2H and V233A/L347S double mutant of Sd2L) [Ma 2001]; 0.00831 mM for starch (pH 5, 40°C, soluble starch, wild-type Sd2L) [Ma 2001]; 0.00834 mM for starch (pH 5, 40°C, soluble starch, L347S mutant of Sd2L) [Ma 2001]; 0.00838 mM for starch (pH 5, 40°C, soluble starch, V430A mutant of Sd2L) [Ma 2001]; 0.00856 mM for starch (pH 5, 40°C, soluble starch, D165E mutant of Sd2L) [Ma 2001]; kinetics [Heinz 2005]; kinetics, isothermal titration microcalorimetric method [Dahot 2004]
kcat in Hordeum vulgare: kinetic parameters for several deletion mutants [Ma 2000]; 299 s-1 for starch (pH 5, 40°C, soluble starch, wild-type Sd2L) [Ma 2001]; 305 s-1 for starch (pH 5, 40°C, soluble starch, wild-type Sd1) [Ma 2001]; 308 s-1 for starch (pH 5, 40°C, soluble starch, wild-type Sd2H and V233A/L347S double mutant of Sd2L) [Ma 2001]; 309 s-1 for starch (pH 5, 40°C, soluble starch, L347S and R115C mutants of Sd2L) [Ma 2001]; 314 s-1 for starch (pH 5, 40°C, soluble starch, V233A mutant of Sd1) [Ma 2001]; 315 s-1 for starch (pH 5, 40°C, soluble starch, V233A mutant of Sd2L) [Ma 2001]; 319 s-1 for starch (pH 5, 40°C, soluble starch, D165E and V430A mutants of Sd2L) [Ma 2001]
Specific activity in Hordeum vulgare: 222 µmol/min/mg [Visuri 1972]; catalytic activity of the enzyme at different pressure/temperature conditions, up to 700 mPa, 20-70°C, overview [Heinz 2005]
Expression in Hordeum vulgare: down-regulated (the beta-amylase activity is negatively correlated with abscisic acid concentration, exogenous application of H2O2 and ascorbic acid decreases beta-amylase activity in the abscisic acid-sensitive barley mutant TL43) [Wei 2009]; up-regulated (the beta-amylase activity is positively correlated with H2O2 concentration, exogenous application of H2O2 and ascorbic acid increases beta-amylase activity in barley variety Triumph) [Wei 2009]
Source tissue in Hordeum vulgare: caryopsis (mature, of Sd1 and Sd2L barley varieties) [Ma 2000]; germ (germinated barley, of Sd1 and Sd2L barley varieties) [Ma 2000]; commercial preparation [Heinz 2005, Yoon 2005]; differentiation of beta-amylase phenotypes in cultivated barley from worldwide collections, geographical distribution, overview [Zhang 2004b]; endosperm (endosperm-specific isozyme beta-amylase1, Bmy1) [Clark 2005]; tissue-ubiquitous isozyme beta-amylase2, Bmy2 [Clark 2005]; seed [Clark 2005]; endosperm (BMY is stored in seeds bound to starchy endosperm possibly through S-S bridges, during germination the enzyme is released by proteolytic cleavage resulting in a smaller enzyme form) [Kaplan 2006]; seed (BMY is stored in seeds bound to starchy endosperm possibly through S-S bridges, during germination the enzyme is released by proteolytic cleavage resulting in a smaller enzyme form) [Kaplan 2006]
Post-translational modification in Hordeum vulgare: no glycoprotein (contains no carbohydrate) [Yoshigi 1994]; proteolytic modification (beta-amylase undergoes proteolytic cleavage of the C-terminal region after germination, removal of the four C-terminal glycine-rich repeats enhances the thermostability and substrate binding affinity) [Ma 2000]; proteolytic modification (BMY is stored in seeds bound to starchy endosperm possibly through S-S bridges, during germination the enzyme is released by proteolytic cleavage resulting in a smaller enzyme form, the uncleaved enzyme form shows reduced activity) [Kaplan 2006]
Variants in Hordeum vulgare: M185L/S295A/I297V/S350P/S351P/Q352D/A376S (the mutant enzyme acquires enhanced thermostability, but its function as beta-amylase is unchanged. The mutant is stable at pH-values up to 12.5, while the original recombinant enzyme is unstable at pH-values above pH 9.5) [Yoshigi 1995]; generation of different specific deletions at the C-terminal tail and complete deletion of the four C-terminal glycine-rich repeats, complete deletion enhances the thermostability, but the incomplete not, both enhance the substrate binding affinity [Ma 2000]; D165E (Sd2L mutant) [Ma 2001]; L347S (Sd2L mutant, mutation increases the thermostability index T50 by 2.1°C by slowing thermal unfolding of enzyme during heating) [Ma 2001]; Sd1 and Sd2L beta-amylase with a 46 amino acid deletion in the C-terminal tail [Ma 2001]; R115C (Sd2L mutant, mutation is responsible for the difference in the kinetic properties of the allelic forms) [Ma 2001]; V233A (Sd2L and Sd1 mutant, mutation increases the thermostability index T50 of Sd2L by 1.9°C, mutation causes an acceleration of the refolding after heating) [Ma 2001]; V233A/L347S (Sd2L double mutation resulting in exactly the same sequence as Sd2H beta-amylase, mutation increases the thermostability index T50 of Sd2L by 4°C) [Ma 2001]; V430A (Sd2L mutant) [Ma 2001]
Subunits in Hordeum vulgare: x * 59144, mutant enzyme M185L/S295A/I297V/S350P/S351P/Q352D/A376S, calculation from amino acid sequence [Yoshigi 1995]; x * 56000, mutant enzyme M185L/S295A/I297V/S350P/S351P/Q352D/A376S, SDS-PAGE [Yoshigi 1995]; x * 59169, recombinant enzyme, calculation from amino acid sequence [Yoshigi 1994]; x * 56000, recombinant enzyme, SDS-PAGE [Yoshigi 1994]
Molecular weight in Hordeum vulgare: 57200 Da (equilibrium sedimentation) [Visuri 1972]; 56000 Da (x * 56000, mutant enzyme M185L/S295A/I297V/S350P/S351P/Q352D/A376S, SDS-PAGE) [Yoshigi 1995]; 59144 Da (x * 59144, mutant enzyme M185L/S295A/I297V/S350P/S351P/Q352D/A376S, calculation from amino acid sequence) [Yoshigi 1995]; 56000 Da (x * 56000, recombinant enzyme, SDS-PAGE) [Yoshigi 1994]; 59169 Da (x * 59169, recombinant enzyme, calculation from amino acid sequence) [Yoshigi 1994]; 152000 Da [Dahot 2004]
pH optimum in Hordeum vulgare: 5 [Yoshigi 1995]; 3.5-7.5 [Yoshigi 1994]; 5 (assay at, potato starch as substrate) [Ma 2000]; 6.2 (assay at, p-nitrophenylmaltopentaoside as substrate) [Ma 2000, Ma 2001]; 5 (assay at, starch as substrate) [Ma 2001]; 5.6 [Heinz 2005]; 6 (assay at) [Yoon 2005]; 4.8 (assay at) [Dahot 2004]
Temperature optimum in Hordeum vulgare: 55 °C (original and recombinant enzyme) [Yoshigi 1995]; 65 °C (mutant enzyme M185L/S295A/I297V/S350P/S351P/Q352D/A376S) [Yoshigi 1995]; 55 °C [Yoshigi 1994]; 40 °C (assay at) [Ma 2000, Ma 2001]; 55 °C (approximately) [Heinz 2005]; 37 °C (assay at) [Yoon 2005]; 27 °C (assay at) [Dahot 2004]
Temperature range in Hordeum vulgare: 20-70 °C (at different pressure/temperature conditions, up to 700 mPa, overview) [Heinz 2005]
pI in Hordeum vulgare: 4.8-6 (isoelectric focusing analysis of isozyme pI of different cultivars, overview) [Zhang 2004b]
pH stability in Hordeum vulgare: 5-6 (immobilized enzyme, highest stability) [Hon 1979]; 9.5 (unstable above, original recombinant enzyme) [Yoshigi 1995]; 12.5 (mutant enzyme M185L/S295A/I297V/S350P/S351P/Q352D/A376S is stable up to) [Yoshigi 1995]; 3.5-9.5 (stable) [Yoshigi 1994]
Thermal stability in Hordeum vulgare: 60 °C (pH 4.8, half-life: 291 min for the first decay segment, 1790 min for the second decay segment) [Hon 1979]; 70 °C (pH 4.8, half-life: 14.4 min for the first decay segment, 37.9 min for the second decay segment) [Hon 1979]; 57 °C (30 min, 50% loss of activity) [Yoshigi 1995]; 57 °C (30 min, recombinant enzyme, 50% loss of activity) [Yoshigi 1995]; 69 °C (30 min, mutant enzyme M185L/S295A/I297V/S350P/S351P/Q352D/A376S, 50% inactivation) [Yoshigi 1995]; 53 °C (stable up to) [Yoshigi 1994]; 52.6 °C (T50, Sd2L, mature grain) [Ma 2000]; 54.7 °C (T50, Sd1, mature grain) [Ma 2000]; the 3 allelic forms of beta-amylase Sd1, Sd2H and Sd2L exhibit different thermostability, due to two amino acid substitutions, V233A and L347S, which increase the thermostability index T50 of Sd2L by 1.9°C and 2.1°C, respectively [Ma 2001]; 55.2 °C (T50 value for wild-type Sd2L and its D165E mutant) [Ma 2001]; 55.3 °C (T50 value for R115C and V430A mutants of Sd2L) [Ma 2001]; 57.1 °C (T50 value for V233A mutant of Sd2L) [Ma 2001]; 57.3 °C (T50 value for wild-type Sd1 and L347S mutant of Sd2L) [Ma 2001]; 59.2 °C (T50 value for wild-type Sd2H and V233A/L347S double mutant of Sd2L) [Ma 2001]; 59.4 °C (T50 value for V233A mutant of Sd1) [Ma 2001]; thermal inactivation kinetics of the enzyme at different pressure/temperature conditions, mechanism, overview [Heinz 2005]; 57.5 °C (30 min, analysis of isozyme thermostability of different cultivars, overview) [Zhang 2004b]; the recombinant isozyme Bmy2 from cultivar Morex shows a slightly higher thermostability compared to the recombinant enzyme from cultivar Steptoe, T50 values, residues D238, M337, and Q362 are involved in the Morex Bmy2 thermostability, overview [Clark 2005]
Crystal structure in Hordeum vulgare: mutant M185L/S295A/I297V/S350P/S351P/Q352D/A376S [Mikami 1999]
Cloning in Hordeum vulgare: expression of a sevenfold mutant beta-amylase, M185L/S295A/I297V/S350P/S351P/Q352D/A376S [Yoshigi 1995]; expression in Escherichia coli, the recombinant enzyme lacks 4 amino acids at positions 2-5 (Glu-Val-Asn-Val) when compared with barley beta-amylase [Yoshigi 1994]; Sd1 and Sd2L, from developing grain, expression in Escherichia coli M15 [Ma 2000]; two of the 3 allelic forms of beta-amylase Sd1 and Sd2L are cloned and sequenced [Ma 2001]; isozyme Bmy2 from cultivars Morex and Steptoe, DNA and amino acid sequence determination and analysis, expression in Escherichia coli [Clark 2005]
Purification in Hordeum vulgare: recombinant enzyme [Yoshigi 1994]; native beta-amylase from both mature grain and germinated barley of Sd1 and Sd2L barley varieties, recombinant beta-amylase [Ma 2000]; recombinant mutant enzymes [Ma 2001]
Application in Hordeum vulgare: nutrition (use in the brewing industry) [Ma 2000]; brewing (beta-amylase allelic forms have different thermostability and kinetic properties, which critically influence their malting quality, production of barley varieties with better malting quality by genetic engineering) [Ma 2001]; industry (the enzyme is important in industrial maltose production) [Heinz 2005]; nutrition (the enzyme is important in maltose production, and in fermentation processes of food and alcoholic beverages) [Heinz 2005]
Names used in Hordeum vulgare: Sd1 (one of three allelic forms of Hordeum beta-amylase) [Ma 2000, Ma 2001]; Sd2H (one of three allelic forms of Hordeum beta-amylase) [Ma 2000, Ma 2001]; Sd2L (one of three allelic forms of Hordeum beta-amylase) [Ma 2000, Ma 2001]; beta-amylase1 [Clark 2005]; beta-amylase2 [Clark 2005]; Bmy1 [Clark 2005, Chiapparino 2006]; Bmy2 [Clark 2005]; BMY [Kaplan 2006]; beta-amylase I [Chiapparino 2006]; beta-amylase [Hickman 2009]; 1,4-alpha-D-glucan malto-hydrolase [Wei 2009]

Protein in Bacillus cereus: var. mycoides [Takasaki 1976, Yamaguchi 1996, Oyama 1999, Miyake 2002]; studied in [Nanmori 1987, Sarikaya 2000]; strains BQ10-S1 and BQ10-S1 SpoII [Nanmori 1983]; spoII (P36924) (var. mycoides) [Miyake 2003, Oyama 2003, Ye 2004]; spoII (P36924) [Hirata 2004b, Gonzalez 2018]; strains: ATCC 8145, ATCC 9524, ATCC 9634, ATCC 10876, ATCC 11778, ATCC 11950, ATCC 19637, IP 1010, IP 5227, IP 53137, NRRL 569, PZH 1011 [Niziolek 1997]
Reaction and mechanism in Bacillus cereus: (alpha-D-glucopyranosyl-(1-4))n-alpha-D-glucopyranose + H2O = (alpha-D-glucopyranosyl-(1-4))n-2-alpha-D-glucopyranose + alpha-D-glucopyranosyl-(1-4)-beta-D-glucopyranose (catalytic mechanism) [Miyake 2003]; (alpha-D-glucopyranosyl-(1-4))n-alpha-D-glucopyranose + H2O = (alpha-D-glucopyranosyl-(1-4))n-2-alpha-D-glucopyranose + alpha-D-glucopyranosyl-(1-4)-beta-D-glucopyranose (catalytic mechanism, reaction mechanism) [Miyake 2002]; (alpha-D-glucopyranosyl-(1-4))n-alpha-D-glucopyranose + H2O = (alpha-D-glucopyranosyl-(1-4))n-2-alpha-D-glucopyranose + alpha-D-glucopyranosyl-(1-4)-beta-D-glucopyranose (mechanism) [Oyama 2003]; (alpha-D-glucopyranosyl-(1-4))n-alpha-D-glucopyranose + H2O = (alpha-D-glucopyranosyl-(1-4))n-2-alpha-D-glucopyranose + alpha-D-glucopyranosyl-(1-4)-beta-D-glucopyranose (Glu367 is important in catalysis, the plant enzyme shows a reaction mechanism different from the bacterial enzyme, overview) [Hirata 2004b]
Natural substrates and products in Bacillus cereus: amylopectin + H2O -> maltose + ? [Hirata 2004b]
Substrates and products in Bacillus cereus: amylopectin + H2O -> beta-maltose + ? [Takasaki 1976]; amylose + H2O -> beta-maltose [Takasaki 1976]; glycogen + H2O -> beta-maltose [Takasaki 1976]; starch + H2O -> maltose + ? [Takasaki 1976]; starch + H2O -> maltose + ? (soluble) [Nanmori 1983]; maltoheptaose + H2O -> ? [Yamaguchi 1996]; maltohexaose + H2O -> ? [Yamaguchi 1996]; maltopentaose + H2O -> ? [Yamaguchi 1996]; maltopentaose + H2O -> ? (hydrolyzes the alpha-1,4-glucosidic linkage liberating beta-maltose from the non-reducing end of substrate, good substrate, mode of binding in the active site, catalytic mechanism, enzyme/domain structure) [Miyake 2003]; beta-amylase does not catalyze a transglycosylation reaction [Miyake 2003]; starch + H2O -> ? (hydrolyzes the alpha-1,4-glucosidic linkage liberating beta-maltose from the non-reducing end of substrate, enzyme/domain structure, starch binding site in domain C, catalytic mechanism) [Miyake 2003]; maltopentaose + H2O -> ? (beta-amylase is an inverting enzyme that hydrolyzes the alpha-1,4-glucosidic linkage of the substrate liberating beta-maltose from the non-reducing end, catalytic mechanism, Glu-172 acts as general acid, Glu-367 acts as general base) [Miyake 2002]; starch + H2O -> ? (beta-amylase is an inverting enzyme that hydrolyzes the alpha-1,4-glucosidic linkage of the substrate liberating beta-maltose from the non-reducing end, catalytic mechanism, Glu-172 acts as general acid, Glu-367 acts as general base) [Miyake 2002]; maltopentaose + H2O -> ? (beta-amylase is an exo-enzyme that catalyzes the hydrolysis of the alpha-1,4-glucosidic linkage of the substrate liberating beta-maltose from the non-reducing end, Glu-172 and Glu-367 are catalytic residues, binding mode of substrate, substrate recognition mechanism, enzyme structure) [Oyama 2003]; starch + H2O -> ? (beta-amylase is an exo-enzyme that catalyzes the hydrolysis of the alpha-1,4-glucosidic linkage of the substrate liberating beta-maltose from the non-reducing end, Glu-172 and Glu-367 are catalytic residues, substrate recognition mechanism, enzyme structure) [Oyama 2003]; amylose + H2O -> ? (DPn is 16) [Ye 2004]; maltopentaose + H2O -> ? (binding mode of substrate in the active site) [Ye 2004]; no hydrolysis of alpha-1,6-glucosidic linkages [Ye 2004]; starch + H2O -> ? (catalyzes the hydrolysis of alpha-1,4-glucosidic linkages of soluble starch, and liberates beta-anomeric maltose from the nonreducing ends, exo-acting enzyme, composed of two functional domains, a catalytic domain: domains A and B, and starch-binding domain: domain C, beta-amylase has three carbohydrate-binding sites aside from the active site: two in domain B named Site2 and Site3, one in domain C named Site1, roles of these sites in the catalytic reaction and raw starch-binding, beta-amylase hardly hydrolyzes raw starch from wheat, corn, potato or sweet potato, but binds to it strongly) [Ye 2004]
Substrates and products in Bacillus cereus: starch + H2O -> ? (beta-amylase hydrolyzes alpha-1,4-linkage, raw starch granules from potato, wheat, rice and corn, with the granules from rice being the best substrate, beta-amylase attacks very slowly on the starch granules, hydrolyzes corn granules efficiently at 45°C) [Sarikaya 2000]; amylopectin + H2O -> maltose + ? (from potato) [Hirata 2004b]; analysis of effect of hydroxypropylation and beta-amylase treatment on complexation of debranched starch with naringenin using potato starch and Hylon VII. An increase in hydroxypropylation level improves recovery of soluble complexes, while total recovery remains unchanged. The beta-amylase treatment further increases soluble complex recovery. For the same treatment, the naringenin content is greater in Hylon VII complexes than in potato starch complexes [Gonzalez 2018]; starch + H2O -> ? (potato starch or Hylon VII) [Gonzalez 2018]
Metals and ions in Bacillus cereus: Ca2+ (one Ca2+ is bound per molecule of enzyme far from the active site) [Oyama 1999]
Inhibitors (-) in Bacillus cereus: Ag2+ [Takasaki 1976]; Cu2+ [Takasaki 1976]; Fe2+ [Takasaki 1976]; Hg2+ (HgCl2) [Takasaki 1976]; PCMB (cysteine reactivates) [Takasaki 1976]; PCMB (5 nM) [Nanmori 1983]; 2,3-epoxypropyl-alpha-D-glucopyranoside (affinity-labeling reagent, mode of binding, covalently bound to the catalytic residue Glu-172, inactivation mechanism) [Oyama 2003]; 3,4-epoxybutyl-alpha-D-glucopyranoside (affinity-labeling reagent, mode of binding, covalently bound to the catalytic residue Glu-172) [Oyama 2003]; D-glucose (mode of binding in the active site cleft) [Oyama 2003]; D-maltose (mode of binding in the active site cleft) [Oyama 2003]; O-alpha-D-glucopyranosyl(1-4)O-alpha-D-glucopyranosyl(1-4)D-xylopyranose (mode of binding in the active site cleft) [Oyama 2003]; cyclohexaamylose (alpha-CD, competitive inhibitor) [Ye 2004]; maltitol (behaves as a mixed-type or competitive inhibitor depending on the chain length of the substrate, inhibition mechanism, binds to Site2 in domain B and forms an abortive ESI complex when amylose is used as substrate) [Ye 2004]; O-alpha-D-xylopyranosyl(1-4)O-alpha-D-glucopyranosyl(1-4)O-alpha-D-glucopyranoside (mixed-type inhibition, two molecules bind to enzyme) [Ye 2004]
Ki in Bacillus cereus: 0.45 mM for O-alpha-D-xylopyranosyl(1-4)O-alpha-D-glucopyranosyl(1-4)O-alpha-D-glucopyranoside (pH 7, 25°C, wild-type enzyme, amylose as substrate) [Ye 2004]; 0.8 mM for cyclohexaamylose (pH 7, 25°C, wild-type enzyme, amylose as substrate) [Ye 2004]; 2.8 mM for maltitol (pH 7, 25°C, wild-type enzyme, amylose as substrate) [Ye 2004]; 3.1 mM for maltitol (pH 7, 25°C, wild-type enzyme, maltopentaose as substrate) [Ye 2004]; 5.1 mM for maltitol (pH 7, 25°C, S235A/Y249A double mutant, amylose as substrate) [Ye 2004]; 5.7 mM for maltitol (pH 7, 25°C, S235A/Y249A/W449F/W495F quadruple mutant, amylose as substrate) [Ye 2004]
KM in Bacillus cereus: Km for soluble starch is 0.4% [Nanmori 1983]; 0.89 mM for maltohexaose [Yamaguchi 1996]; 0.9 mM for maltoheptaose [Yamaguchi 1996]; 1.02 mM for maltopentaose [Yamaguchi 1996]; binding parameters of wild-type and mutant enzymes to raw corn starch [Ye 2004]; 0.6 mM for amylose (pH 7, 25°C, DPn: 16, S235A/Y249A/W449F/W495F quadruple mutant) [Ye 2004]; 0.61 mM for amylose (pH 7, 25°C, DPn: 16, W449F/W495F double mutant) [Ye 2004]; 0.65 mM for amylose (pH 7, 25°C, DPn: 16, S235A/Y249A double mutant) [Ye 2004]; 0.7 mM for amylose (pH 7, 25°C, DPn: 16, S235A mutant) [Ye 2004]; 0.71 mM for amylose (pH 7, 25°C, DPn: 16, Y249A mutant) [Ye 2004]; 0.72 mM for amylose (pH 7, 25°C, DPn: 16, wild-type enzyme) [Ye 2004]; kinetics, recombinant wild-type andmutant enzymes [Hirata 2004b]; 0.47 mM for amylopectin (37°C, recombinant mutant T47M/Y164E/T328N) [Hirata 2004b]; 0.73 mM for amylopectin (37°C, recombinant wild-type enzyme) [Hirata 2004b]; 0.92 mM for amylopectin (37°C, recombinant mutant Y164F) [Hirata 2004b]; 1.22 mM for amylopectin (37°C, recombinant mutant Y164Q) [Hirata 2004b]; 1.24 mM for amylopectin (37°C, recombinant mutant Y164E) [Hirata 2004b]; 2.63 mM for amylopectin (37°C, recombinant mutant Y164H) [Hirata 2004b]
kcat in Bacillus cereus: 92 s-1 for amylopectin (37°C, recombinant mutant Y164H) [Hirata 2004b]; 325 s-1 for amylopectin (37°C, recombinant mutant T47M/Y164E/T328N) [Hirata 2004b]; 453 s-1 for amylopectin (37°C, recombinant mutant Y164Q) [Hirata 2004b]; 988 s-1 for amylopectin (37°C, recombinant mutant Y164F) [Hirata 2004b]; 1129 s-1 for amylopectin (37°C, recombinant mutant Y164E) [Hirata 2004b]; 2739 s-1 for amylopectin (37°C, recombinant wild-type enzyme) [Hirata 2004b]
Specific activity in Bacillus cereus: 2182 µmol/min/mg (purified commercial preparation, pH and temperature not specified in the publication) [Gonzalez 2018]
Localisation in Bacillus cereus: extracellular [Niziolek 1997]
Source tissue in Bacillus cereus: culture medium [Yamaguchi 1996]; commercial preparation [Gonzalez 2018]

References:
[Takasaki 1976] Takasaki, Y. Purification and enzymatic properties of beta-amylase and pullulanase from Bacillus cereus var. mycoides (1976), Agric. Biol. Chem., 40, 1523-1530.
[French 1960] French, D. beta-Amylases (1960), The Enzymes, 2nd Ed (Boyer, P. D. , Lardy, H. , Myrbäck, K. , eds. ), 4, 345-368.
[Nanmori 1987] Nanmori, T.; Numata, Y.; Shinke, R. Isolation and characterization of a Bacillus cereus mutant strain hyperproductive of exo-beta-amylase (1987), Appl. Environ. Microbiol., 53, 768-771.
[Nanmori 1983] Nanmori, T.; Shinke, R.; Aoki, K.; Nishira, H. Purification and characterization of beta-amylase from Bacillus cereus BQ10-S1 Spo II (1983), Agric. Biol. Chem., 47, 941-947.
[Arai 1983] Arai, M.; Sumida, M.; Nakatani, S.; Murao, S. A novel beta-amylase inhibitor (1983), Agric. Biol. Chem., 47, 183-185.
[Hon 1979] Hon, C.C.; Reilly, P.J. Properties of beta-amylase immobilized to alkylamine porous silica (1979), Biotechnol. Bioeng., 21, 505-512.
[Visuri 1972] Visuri, K.; Nummi, M. Purification and characterisation of crystalline beta-amylase from barley (1972), Eur. J. Biochem., 28, 555-565.
[Yoshigi 1995] Yoshigi, N.; Okada, Y.; Maeba, H.; Sahara, H.; Tamaki, T. Construction of a plasmid used for the expression of a sevenfold-mutant barley beta-amylase with increased thermostability in Escherichia coli and properties of the sevenfold-mutant beta-amylase (1995), J. Biochem., 118, 562-567.
[Yamaguchi 1996] Yamaguchi, T.; Matsumoto, Y.; Shirakawa, M.; Kibe, M.; Hibino, T.; Kozaki, S.; Takasaki, Y.; Nitta, Y. Cloning, sequencing, and expression of a beta-amylase gene from Bacillus cereus var. mycoides and characterization of its products (1996), Biosci. Biotechnol. Biochem., 60, 1255-1259.
[Yoshigi 1994] Yoshigi, N.; Okada, Y.; Sahara, H.; Koshino, S. Expression in Escherichia coli of cDNA encoding barley beta-amylase and properties of recombinant beta-amylase (1994), Biosci. Biotechnol. Biochem., 58, 1080-1086.
[Oyama 1999] Oyama, T.; Kusunoki, M.; Kishimoto, Y.; Takasaki, Y.; Nitta, Y. Crystal structure of beta-amylase from Bacillus cereus var. Mycoides at 2.2 A resolution (1999), J. Biochem., 125, 1120-1130.
[Mikami 1999] Mikami, B.; Yoon, H.J.; Yosjigi, N. The crystal structure of the sevenfold mutant of barley beta-amylase with increased thermostability at 2.5 A resolution (1999), J. Mol. Biol., 285, 1235-1243.
[Ma 2000] Ma, Y.F.; Eglinton, J.K.; Evans, D.E.; Logue, S.J.; Langridge, P. Removal of the four C-terminal glycine-rich repeats enhances the thermostability and substrate binding affinity of barley beta-amylase (2000), Biochemistry, 39, 13350-13355.
[Miyake 2003] Miyake, H.; Kurisu, G.; Kusunoki, M.; Nishimura, S.; Kitamura, S.; Nitta, Y. Crystal structure of a catalytic site mutant of beta-amylase from Bacillus cereus var. mycoides cocrystallized with maltopentaose (2003), Biochemistry, 42, 5574-5581.
[Miyake 2002] Miyake, H.; Otsuka, C.; Nishimura, S.; Nitta, Y. Catalytic mechanism of beta-amylase from Bacillus cereus var. mycoides: chemical rescue of hydrolytic activity for a catalytic site mutant (Glu367-->Ala) by azide (2002), J. Biochem., 131, 587-591.
[Oyama 2003] Oyama, T.; Miyake, H.; Kusunoki, M.; Nitta, Y. Crystal structures of beta-amylase from Bacillus cereus var. mycoides in complexes with substrate analogs and affinity-labeling reagents (2003), J. Biochem., 133, 467-474.
[Ye 2004] Ye, Z.; Miyake, H.; Tatsumi, M.; Nishimura, S.; Nitta, Y. Two additional carbohydrate-binding sites of beta-amylase from Bacillus cereus var. mycoides are involved in hydrolysis and raw starch-binding (2004), J. Biochem., 135, 355-363.
[Ma 2001] Ma, Y.F.; Evans, D.E.; Logue, S.J.; Langridge, P. Mutations of barley beta-amylase that improve substrate-binding affinity and thermostability (2001), Mol. Genet. Genomics, 266, 345-352.
[Sarikaya 2000] Sarikaya, E.; Higasa, T.; Adachi, M.; Mikami, B. Comparison of degradation abilities of alpha- and beta-amylases on raw starch granules (2000), Process Biochem., 35, 711-715.
[Hirata 2004b] Hirata, A.; Adachi, M.; Utsumi, S.; Mikami, B. Engineering of the pH optimum of Bacillus cereus beta-amylase: conversion of the pH optimum from a bacterial type to a higher-plant type (2004), Biochemistry, 43, 12523-12531.
[Heinz 2005] Heinz, V.; Buckow, R.; Knorr, D. Catalytic activity of beta-amylase from barley in different pressure/temperature domains (2005), Biotechnol. Prog., 21, 1632-1638.
[Zhang 2004b] Zhang, W.; Kaneko, T.; Ishii, M.; Takeda, K. Differentiation of beta-amylase phenotypes in cultivated barley (2004), Crop Sci., 44, 1608-1614.
[Clark 2005] Clark, S.E.; Hayes, P.M.; Henson, C.A. Characterization of barley tissue-ubiquitous beta-amylase2 and effects of the single nucleotide polymorphisms on the enzymes thermostability (2005), Crop Sci., 45, 1868-1876.
[Yoon 2005] Yoon, S.; Robyt, J.F. Activation and stabilization of 10 starch-degrading enzymes by Triton X-100, polyethylene glycols, and polyvinyl alcohols (2005), Enzyme Microb. Technol., 37, 556-562.
[Dahot 2004] Dahot, M.U.; Saboury, A.A.; Moosavi-Movahedi, A.A. Inhibition of beta-amylase activity by calcium, magnesium and zinc ions determined by spectrophotometry and isothermal titration calorimetry (2004), J. Enzyme Inhib. Med. Chem., 19, 157-160.
[Kaplan 2006] Kaplan, F.; Sung, D.Y.; Guy, C.L. Roles of beta-amylase and starch breakdown during temperature stress (2006), Physiol. Plant., 126, 120-128.
[Niziolek 1997] Niziolek, S. beta-Amylase production by some Bacillus cereus, bacillus megaterium and Bacillus polymyxy strains (1997), Acta Microbiol. Pol., 46, 357-362.
[Chiapparino 2006] Chiapparino, E.; Donini, P.; Reeves, J.; Tuberosa, R.; OSullivan, D.M. Distribution of ?-amylase I haplotypes among European cultivated barleys (2006), Mol. Breed., 18, 341-354.
[Hickman 2009] Hickman, B.E.; Janaswamy, S.; Yao, Y. Properties of starch subjected to partial gelatinization and beta-amylolysis (2009), J. Agric. Food Chem., 57, 666-674.
[Monnet 2010] Monnet, D.; Joly, C.; Dole, P.; Bliard, C. Enhanced mechanical properties of partially beta-amylase trimmed starch for material applications (2010), Carbohydr. Polym., 80, 747-752.
[Mukerjea 2010] Mukerjea, R.; Robyt, J.F. Isolation, structure, and characterization of the putative soluble amyloses from potato, wheat, and rice starches (2010), Carbohydr. Res., 345, 449-451.
[Wei 2009] Wei, K.; Jin, X.; Chen, X.; Wu, F.; Zhou, W.; Qiu, B.; Qiu, L.; Wang, X.; Li, C.; Zhang, G. The effect of H2O2 and abscisic acid (ABA) interaction on beta-amylase activity under osmotic stress during grain development in barley (2009), Plant Physiol. Biochem., 47, 778-784.
[Gonzalez 2018] Gonzalez, A.; Wang, Y.; Staroszczyk, H.; Brownmiller, C.; Lee, S. Effect of hydroxypropylation and beta-amylase treatment on complexation of debranched starch with naringenin (2018), Starch Staerke, 70, 1700263 .